Pathway figure: Follicle-stimulating hormone signaling in Sertoli cells: a licence to the early stages of spermatogenesis
Paper: Follicle-stimulating hormone signaling in Sertoli cells: a licence to the early stages of spermatogenesis. Jia-Ming Wang, et al. Reprod Biol Endocrinol. 2022;20:97. PMC9250200, F3
Automatic matches of the figure's words to Homo sapiens gene names (unchecked): NRG1, NRG3, BMP4, MTOR, GDNF, FGF2, BOK, AMH

Caption: Functions of FSH signaling in early stages of spermatogenesis. Activating cAMP/PKA signaling pathway induces expression of GDNF and FGF2 in SC which will be secreted to SSC to maintain spermatogonia pool. Notably, FSH can inhibit degradation of GDNF via suppressing lysosomal biogenesis. This process is validated by activating PI3K/Akt/mTOR pathway. Additionally, FSH negatively regulates PGE2 through inhibiting AMH. PGE2 is also important for spermatogonia pool maintenance. SLF, SCF, Igf3 and BMP4 that is activated via cAMP/PKA pathway, along with transferrin through unknown pathway, contribute to spermatogonia differentiation. FSH ensures entry into meiosis through regulating DNA synthesis and chromosome dynamics. FSH regulates DNA synthesis via temporally inhibiting IL-6, Activin A and inducing Inhibin B. Chromosome dynamics is positively regulated by nociception via cAMP/PKA signaling pathway. Also, FSH upregulates Nrg1 and Nrg3 to induce Stra8 expression in spermatocytes. Besides, limiting gem cell apoptosis by inhibiting Gal3 and Bok is another task of FSH signaling in SCs. Dotted line represents unknown mechanism
